# runt-related transcription factor 1
KEGG ortholog K08367
Symbol: RUNX1, AML1

Pathways:
Tight junction (map04530)
Th17 cell differentiation (map04659)
Pathways in cancer (map05200)
Transcriptional misregulation in cancer (map05202)
Chronic myeloid leukemia (map05220)
Acute myeloid leukemia (map05221)

Diseases:
B-cell acute lymphoblastic leukemia (H00001)
Acute myeloid leukemia (H00003)
Chronic myeloid leukemia (H00004)
Thrombocytopenia (THC) (H00978)
Myelodysplastic/myeloproliferative neoplasms (H02410)
Chronic myelomonocytic leukemia (H02411)
Atypical chronic myeloid leukemia (H02412)

Functional classification:
KEGG Orthology (KO) > Brite Hierarchies > Protein families: genetic information processing > Transcription factors
Transcription factors > Eukaryotic type > beta-Scaffold factors with minor groove contacts > Runt

Genes in model organisms:
Homo sapiens (human): RUNX1
Mus musculus (house mouse): Runx1
Rattus norvegicus (rat): Runx1
Danio rerio (zebrafish): runx1

References:
Miyoshi H et al. t(8;21) breakpoints on chromosome 21 in acute myeloid leukemia are clustered within a limited region of a single gene, AML1. Proc Natl Acad Sci U S A 88:10431-4 (1991) PMID:1720541
